# O-methyltransferase af390-400 (gene AF390-400, UniProt A0A067Z9B6, HMDBP12152); also called Fumagillin biosynthesis methyltransferase, Fma-MT

Organism: Aspergillus fumigatus Af293
EC: 2.1.1.387
Specific function: O-methyltransferase; part of the gene cluster that mediates the biosynthesis of fumagillin, a meroterpenoid that has numerous biological activities including irreversible inhibition of human type 2 methionine aminopeptidase (METAP2) (PubMed:23488861, PubMed:24568283). The pathway begins with the conversion of farnesyl pyrophosphate (FPP) to beta-trans-bergamotene by the membrane-bound beta-trans-bergamotene synthase af520 (PubMed:23488861). The initial oxidation of beta-trans-bergamotene by the multifunctional cytochrome P450 monooxygenase af510 involves C-H hydroxylation at the bridgehead C5 position to yield 5R-hydroxyl-beta-trans-bergamotene (PubMed:24568283). Subsequently, a four electron oxidation initiated at C-9 coupled to cleavage of the cyclobutane C5-C8 bond of the bicyclo[3.1.1] core yields the epoxyketone intermediate 5-keto-cordycol (PubMed:24568283). An additional epoxidation reaction also catalyzed by af510 then furnishes the characteristic bisepoxide ketone 5-keto-demethoxyfumagillol (PubMed:24568283). 5-keto-demethoxyfumagillol is then subjected to successive C-6 hydroxylation and O-methylation by the dioxygenase af480 and O-methyltransferase af390-400, respectively, to yield 5-keto-fumagillol, which is then stereoselectively reduced by the keto-reductase af490 to 5R-hydroxy-seco-sesquiterpene (PubMed:24568283). The next step is the polyketide transferase af380-catalyzed transfer of a dodecapentaenoyl group synthesized by the polyketide synthase af370 onto 5R-hydroxy-seco-sesquiterpene which leads to the production of prefumagillin (PubMed:24568283). Finally, oxidative cleavage by the monooxygenase af470 converts prefumagillin to fumagillin (PubMed:24568283).
Domains: Methyltransf_2 (PF00891)

## Associated metabolites
fumagillin; Cyclobutane

## Pathways
terpenoid biosynthesis

## Gene Ontology
Biological process: methylation; terpenoid biosynthetic process
Molecular function: O-methyltransferase activity

## References
PMID 12075057, PMID 24568283, PMID 16372009, PMID 14913169, PMID 9177176